One subsystem of Parageobacillus thermoglucosidasius NCIMB 11955 genome-scale model (BioModels BIOMD0000001084), a genome-scale metabolic model of Parageobacillus thermoglucosidasius: 12 reactions and 24 genes.

- Catechol + Oxygen → 2-Hydroxymuconate semialdehyde in the cytosol. catechol:oxygen 2,3-oxidoreductase (decyclizing) (EC 1.13.11.2), encoded by RTMO01263 or RTMO01894 or RTMO03545.
- H2O + 2-Hydroxymuconate semialdehyde → 2-Hydroxy-2,4-pentadienoate + Formate + H+ in the cytosol. 2-hydroxymuconate-semialdehyde formylhydrolase (EC 3.7.1.9), encoded by RTMO01890.
- H2O + 2-Hydroxy-2,4-pentadienoate → 4-Hydroxy-2-oxopentanoate in the cytosol. 4-hydroxy-2-oxopentanoate hydro-lyase (2-oxopent-4-enoate-forming) (EC 4.2.1.80), encoded by RTMO01255.
- 4-Hydroxy-2-oxopentanoate → Pyruvate + H+ + Acetaldehyde in the cytosol. 4-hydroxy-2-oxopentanoate pyruvate-lyase (acetaldehyde-forming) (EC 4.1.3.39, 4.1.2.n4, 4.1.2.-), encoded by RTMO01252 or RTMO03547 or RTMO01887.
- CoA + NAD+ + Acetaldehyde ⇌ Acetyl-CoA + NADH + H+ in the cytosol. acetaldehyde:NAD+ oxidoreductase (CoA-acetylating) (EC 1.2.1.10), encoded by RTMO01253 or RTMO02838 or RTMO03546 or RTMO04740 or RTMO01888.
- H2O + 2-Hydroxymuconate semialdehyde + NAD+ → 2-Hydroxymuconate + NADH + H+ in the cytosol. 2-hydroxymuconate semialdehyde:NAD+ 6-oxidoreductase (EC 1.2.1.85), encoded by RTMO02207.
- 2-Hydroxymuconate → gamma-Oxalocrotonate in the cytosol. hydroxymuconate tautomerase (EC 5.3.2.6), encoded by RTMO00927 or RTMO01262 or RTMO01828 or RTMO01885.
- gamma-Oxalocrotonate → 2-Hydroxy-2,4-pentadienoate + CO2 in the cytosol. 4-Oxalocrotonate carboxy-lyase (EC 4.1.1.77), encoded by RTMO01886 or RTMO01251.
- Oxygen + hydroxyquinol → 2,4-dihydroxymuconate semialdehyde in the cytosol. catechol 2,3 dioxygenase (EC 1.13.11.2), encoded by RTMO06189.
- H2O + NADPH + 2,4-dihydroxymuconate semialdehyde → 4-Hydroxy-2-oxopentanoate + Formate + NADP+ in the cytosol. 2-hydroxymuconate-6-semialdehyde hydrolase (EC 3.7.1.9), encoded by RTMO06190.
- Oxygen + 2,3-dihydroxybenzyl alcohol → hydroxy-methyl-2-hydroxymuconate semialdehyde in the cytosol. catechol 2,3 dioxygenase (EC 1.13.11.2), encoded by RTMO06192.
- H2O + hydroxy-methyl-2-hydroxymuconate semialdehyde → 2-Hydroxy-2,4-pentadienoate + Glycolate + H+ in the cytosol. 2-hydroxymuconate-6-semialdehyde hydrolase (EC 3.7.1.9), encoded by RTMO06193.

Subsystem: 00622 - Xylene degradation